Compound: 3'-AMP
KEGG compound C01367
Also called: 3'-Adenylic acid; 3'-Adenosine monophosphate; Adenosine-3'-monophosphate; Adenosine 3'-phosphate; AMP 3'-phosphate

[Properties]
* Formula: C10H14N5O7P
* Exact mass: 347.0631
* Mol weight: 347.22

[Reactions]
* 3'-AMP + H2O <=> Adenosine + Orthophosphate (R01562, EC 3.1.3.6)
* 2',3'-Cyclic AMP + H2O <=> 3'-AMP (R03537, EC 3.1.4.16)

[Pathways]
* Purine metabolism (map00230)
* Metabolic pathways (map01100)

[Cross-references]
* CAS: 84-21-9
* PubChem: 4566
* ChEBI: 28931
* KNApSAcK: C00019350
* PDB-CCD: 3AM[PDBj]
* J-GLOBAL: J36.734F
